Pathway figure: Canonical and non-canonical NLRP3 inflammasome activation
Paper: Canonical and Non-Canonical Activation of NLRP3 Inflammasome at the Crossroad between Immune Tolerance and Intestinal Inflammation. Carolina Pellegrini, et al. Front Immunol. 2017;8:36. PMC5263152, F1
Candidate Homo sapiens genes, from OCR of the figure and alias matching: NLRP3, TNF, IFNAR2, TLR4, IRF3, HMGB1
Candidate Mus musculus genes, from OCR of the figure and alias matching: Nlrp3, Tnf, Ifnar2, Tlr4, Trf, Hmgb1

Caption: Mechanisms of canonical and non-canonical NLRP3 inflammasome activation. Diagram showing the canonical and non-canonical NLRP3 inflammasome activation, and representation of the molecular mechanisms through which several compounds inhibit NLRP3 activation and counteract intestinal inflammation. Left panel: first step of canonical NLRP3 inflammasome activation by TLRs–MyD88 and/or TNFR, which activate pro-IL-1β and NLRP3 transcription via NF-κB activation. The second step results in NLRP3 inflammasome oligomerization, leading to caspase-1 activation as well as IL-1β and IL-18 release. Extracellular ATP, degradation of extracellular matrix components, increase in potassium efflux, ROS, cathepsin activation, and deubiquitination promote NLRP3 inflammasome oligomerization and activation. Caspase-1 activation promotes also pyroptosis and HMGB1 release. Right panel: first step of non-canonical NLRP3 inflammasome activation. Gram-negative bacteria (i.e., Citrobacter rodentium, Escherichia coli, and Vibrio cholerae) activate the TLR4–MyD88 and TRIF pathways, with consequent nuclear translocation of NF-κB, which promotes the transcription of IL-1β, IL-18, and NLRP3 as well as IRF-3 and IRF7 genes. The IRF3–IRF7 complex (1) elicits the expression of IFN-α/β (2) that binds the IFNAR1/IFNAR2 receptor (3), leading to activation of the JAK/STAT pathway (4) and transcription of caspase-11 gene (5). In the second step, unidentified scaffold proteins or receptors induced by Gram-negative bacteria cleave and activate caspase-11, which induces pyroptosis as well as HMGB1 and IL-1α release, and promotes the activation of NLRP3-ASC-caspase-1 pathway. Abbreviations: NLRP3, nucleotide-binding oligomerization domain, leucine rich repeat and pyrin domain-containing protein 3; TLRs, toll-like receptors; MyD88, adaptor molecules myeloid differentiation primary response 88; TNFR, tumor necrosis factor receptor; NF-κB, nuclear factor-κB; ATP, adenosine triphosphate, ROS, reactive oxygen species; HMGB1, high mobility group box 1; TRIF, toll/IL-1 receptor homology (TIR)-domain-containing adapter-inducing interferon-β; IRF, interferon regulatory factor; IFN, interferon; IFNAR, interferon-α/β receptor; IL, interleukin; P2X, purinergic receptor 7; JAK/STAT, janus kinase/signal transducers and activators of transcription; NRF2/ARE, nuclear factor (erythroid-derived 2)-like 2/antioxidant response element.
